Reaction: Tyrosine + 3'-Amino-3'-deoxy-AMP <-> N6,N6,O-Trimethylpuromycin-5'-phosphate (SABIO-RK)